Escherichia coli K-12 MG1655: enzymatic reactions outside pathways, EC 3.5

Source: EcoCyc

Reactions:
- a peptidoglycan dimer with pentapeptide stems (meso-diaminopimelate containing) [in] + H2O [in] => a peptidoglycan dimer with pentapeptide stem (meso-diaminopimelate containing) [in] + L-alanyl-γ-D-glutamyl-meso-2,6-diaminopimeloyl-D-alanyl-D-alanine [in] (EC 3.5.1.28; RXN-16938; location: periplasmic space (sensu Gram-negative Bacteria) to periplasmic space (sensu Gram-negative Bacteria))
   enzyme: N-acetylmuramoyl-L-alanine amidase, encoded by amiA (b2435); activated by murein hydrolase activator EnvC, an L-1-phosphatidyl-glycerol; inhibited by N-acetyl-β-D-glucosamine, N-acetylmuramate, Zn2+, muramate; evidence: experimental, PMID 11454209, 19957935
   enzyme: N-acetylmuramoyl-L-alanine amidase, encoded by amiB (b4169); activated by murein hydrolase activator EnvC, amidase activator; evidence: experimental, PMID 11454209. Note: By analogy with the AmiA-catalysed amidohydrolase reaction, the specific substrate of AmiB is depicted to be a tetrasaccharide. This specificity has not been experimentally confirmed.
   enzyme: N-acetylmuramoyl-L-alanine amidase, encoded by amiC (b2817); activated by amidase activator, murein hydrolase activator NlpD; evidence: experimental, PMID 11454209. Note: By analogy with the AmiA-catalysed amidohydrolase reaction, the specific substrate of AmiB is depicted to be a tetrasaccharide. This specificity has not been experimentally confirmed.
- H2O + Tsrgln => ammonia + Tsrglu (EC 3.5.1; CHEBTSRD-RXN)
   enzyme: protein-glutamine glutaminase, encoded by cheB (b1883); evidence: experimental, PMID 6304723, 2033064
- H2O + Tapgln => ammonia + Tapglu (EC 3.5.1; CHEBTAPD-RXN)
   enzyme: protein-glutamine glutaminase, encoded by cheB (b1883); evidence: curator inference
- H2O + Targln => ammonia + Targlu (EC 3.5.1; CHEBTARD-RXN)
   enzyme: protein-glutamine glutaminase, encoded by cheB (b1883); evidence: experimental, PMID 10485883
- H2O + a [protein]-L-glutamine => a [protein]-α-L-glutamate + ammonium (EC 3.5.1.44; CHEBDEAMID-RXN)
   enzyme: protein-glutamine glutaminase, encoded by cheB (b1883); evidence: experimental, PMID 6304723
- H2O + Trggln => ammonia + Trgglu (EC 3.5.1; CHEBTRGD-RXN)
   enzyme: protein-glutamine glutaminase, encoded by cheB (b1883); evidence: experimental, PMID 6300110
- N4-acetylcytidine + H2O => cytidine + acetate + H+ (EC 3.5.1.135; RXN-21270)
   enzyme: N4-acetylcytidine amidohydrolase, encoded by yqfB (b2900); Km N4-acetylcytidine 70 µM; kcat N4-acetylcytosine 70 /s, N4-acetylcytidine 196 /s; evidence: experimental, PMID 31964920
- an Nω-(1-hydroxy-2-oxopropyl)-[protein]-L-arginine + H2O => a [protein]-L-arginine + (R)-lactate + H+ (EC 3.5.1.124; RXN-17630)
   enzyme: protein deglycase, encoded by hchA (b1967); evidence: experimental, PMID 26102038
- 5-oxo-L-proline + 2 H2O + ATP => H+ + L-glutamate + phosphate + ADP (EC 3.5.2.9; 5-OXOPROLINASE-ATP-HYDROLYSING-RXN)
   enzyme: 5-oxoprolinase, encoded by pxpA (b0713) + pxpB (b0711) + pxpC (b0712); Km 5-oxo-L-proline 32 µM; evidence: experimental, PMID 28830929
- an S-(1-hydroxy-2-oxopropyl)-[protein]-L-cysteine + H2O => a [protein]-L-cysteine + (R)-lactate + H+ (EC 3.5.1.124; RXN-17634)
   enzyme: protein deglycase, encoded by hchA (b1967); evidence: experimental, PMID 26102038
- pyrazinamide + H2O => ammonium + pyrazine-2-carboxylate (EC 3.5.1.4; PYRAZIN-RXN)
   enzyme: pyrazinamidase, encoded by pncA (b1768); cofactors: Zn2+; Km pyrazinamide 360 µM; kcat pyrazinamide 14.55 /s; evidence: experimental, PMID 8726014, 31636108
- glutathionylspermidine + H2O => glutathione + spermidine (EC 3.5.1.78; GSPAMID-RXN)
   enzyme: glutathionylspermidine amidase, encoded by gss (b2988); inhibited by hydrogen peroxide, γ-Glu-Ala-Gly-CHO, iodoacetamide; evidence: experimental, PMID 7775463, 20530482
- an N10-formyl-tetrahydrofolate + H2O => a tetrahydrofolate-glutamate + formate + H+ (EC 3.5.1.10; FORMYLTHFDEFORMYL-RXN)
   enzyme: formyltetrahydrofolate deformylase, encoded by purU (b1232); activated by L-methionine; inhibited by glycine; Km an N10-formyl-tetrahydrofolate 49 µM; kcat an N10-formyl-tetrahydrofolate 0.1 /s; evidence: experimental, PMID 7868604. Note: Addition of L-methionine stimulates hydrolysis of fDDF, a formyltetrahydrofolate analog, approximately 25-fold; glycine acts as an uncompetitive inhibitor [PMID 7868604].
- H2O + a β-lactam => a substituted β-amino acid + H+ (EC 3.5.2.6; BETA-LACTAMASE-RXN; location: periplasmic space (sensu Gram-negative Bacteria), periplasmic space (sensu Gram-negative Bacteria))
   enzyme: β-lactamase, encoded by ampC (b4150); evidence: experimental, PMID 6818947
   enzyme: β-lactamase, encoded by dacD (b2010); evidence: experimental, PMID 22978571. Note: Acylation and deacylation of Bocillin FL penicillin was assayed using a purified, soluble species of DacB which lacks the membrane anchor [PMID 22978571]
   enzyme: penicillinase, encoded by dacA (b0632); inhibited by p-chloromercuribenzoate; evidence: experimental, PMID 1391, 3055172. Note: Hydrolysis of penicillin G was demonstrated in [PMID 3055172] using a truncated soluble form of PBP5. In contrast, a later study [PMID 20047819] reported that purified, soluble PBP5 did not hydrolyse any of the various β-lactams tested, including penicillin G, amoxicillin, piperacillin, ampicillin and others.
- formyl-L-methionyl peptide + H2O => methionyl peptide + formate (EC 3.5.1.88; 3.5.1.88-RXN)
   enzyme: peptide deformylase, encoded by def (b3287); cofactors: Fe2+; inhibited by o-phenanthroline, 5-chloro-2-propyl-3-[2''-(1H-tetrazol-5-ylmethyl)-[1,1',4',1'']terphenyl-4-yl]-3H-imidazo[4,5-b]pyridine (competitive), 4-(4-hydroxyphenoxy)-3,5-diiodophenyl acetate (competitive), actinonin, hydrogen peroxide, acarbose, calpeptin; Km formyl-L-methionyl peptide 20.3 µM; evidence: experimental, PMID 7896716, 8112305, 9234895, 9374870, 9888804, 10469501, 22411989. Note: The enzyme is also active with Ni2+ [PMID 9610360] or Co2+ [PMID 10651644] in place of Fe2+.
- 2-oxoglutaramate + H2O => 2-oxoglutarate + ammonium (EC 3.5.1.3, 3.5.1.111; RXN-13072)
   enzyme: 2-oxoglutaramate amidase, encoded by yafV (b0219); evidence: experimental, PMID 28373563
- H2O + p-aminobenzoyl glutamate => 4-aminobenzoate + L-glutamate (EC 3.5.1; RXN0-5040)
   enzyme: p-aminobenzoyl-glutamate hydrolase, encoded by abgA (b1338) + abgB (b1337); cofactors: Mn2+; Km p-aminobenzoyl glutamate 60 µM; evidence: experimental, PMID 9829935, 20190044, 27795973
- an N6-(1-hydroxy-2-oxopropyl)-[protein]-L-lysine + H2O => a [protein]-L-lysine + (R)-lactate (EC 3.5.1.124; RXN-17632)
   enzyme: protein deglycase, encoded by yajL (b0424), yhbO (b3153); evidence: experimental, PMID 26774339
   enzyme: protein deglycase, encoded by hchA (b1967); evidence: experimental, PMID 26102038
- D-galactosamine 6-phosphate + H2O => D-tagatofuranose 6-phosphate + ammonium (EC 3.5.99; RXN-13548)
   enzyme: galactosamine-6-phosphate deaminase/isomerase, encoded by agaS (b3136); evidence: computational
- H+ + [tRNAArg2]-adenosine34 + H2O => [tRNAArg2]-inosine34 + ammonium (EC 3.5.4; RXN0-1081)
   enzyme: tRNA adenosine34 deaminase, encoded by tadA (b2559); cofactors: Zn2+; Km [tRNAArg2]-adenosine34 0.83 µM; kcat [tRNAArg2]-adenosine34 0.216667 /s; evidence: experimental, PMID 12110595, 16142903, 16700551, 28864459. Note: Kinetic characterization of the enzyme was performed with a minimal 19 nt RNA stem substrate [PMID 16142903].
- H+ + H2O + adenine => ammonium + hypoxanthine (EC 3.5.4.2; ADENINE-DEAMINASE-RXN)
   enzyme: adenine deaminase, encoded by adeD (b3665); cofactors: Fe2+, Mn2+; inhibited by 6-chloropurine; Km adenine 400 µM; kcat adenine 200 /s; evidence: experimental, PMID 11440125, 12077137, 6809533, 21247091, 21998098. Note: If enzyme production is induced in medium containing an iron chelator, the purified enzyme shows ~100-fold higher kcat (200 s^-1) and a lower KM of 400 µM for adenine [PMID 21247091].  Either Mn2+ or Fe2+ can satisfy the metal requirement for the adenine deaminase activity [PMID 21998098].
- 5-hydroxyisourate + H2O => H+ + 2-oxo-4-hydroxy-4-carboxy-5-ureidoimidazoline (EC 3.5.2.17; 3.5.2.17-RXN; location: periplasmic space (sensu Gram-negative Bacteria))
   enzyme: 5-hydroxyisourate hydrolase, encoded by hiuH (b1970); evidence: experimental, PMID 16098976
- phenylhydantoin + H2O => phenylureidoacetic acid + H+ (EC 3.5.2; RXN0-275)
   enzyme: phenylhydantoinase, encoded by hyuA (b2873); cofactors: Mn2+; Km 5-(p-hydroxyphenyl)hydantoin 32800 µM, phenylhydantoin 7800 µM; evidence: experimental, PMID 11092864
